MgsJ, O-Methyltransferase (MITE MITE0000328; uniprot D0U2E8, genpept ACY01395.1)

Organism: Streptomyces platensis subsp. rosaceus
Cluster: iso-migrastatin, migrastatin, dorrigocin A, dorrigocin B (MIBiG BGC0000177)
Cofactors: SAM
O-methylation of the HO-C-8

Reaction 1: methylation. MgsJ is responsible for O-methylation of the HO-C-8 in iso-migrastatin biosynthesis
  C/C(=C\[C@H](C)C(=O)CCCC1CC(=O)NC(=O)C1)[C@@H]1OC(=O)/C=C\CC/C=C/[C@H](O)[C@@H](O)[C@@H]1C => CO[C@H]1C=CCCC=CC(=O)O[C@@H](C(C)=C[C@H](C)C(=O)CCCC2CC(=O)NC(=O)C2)[C@@H](C)[C@@H]1O (MgsJ is responsible for O-methylation of the HO-C-8 in iso-migrastatin biosynthesis) [intermediate]
  reaction SMARTS: [#6:1]1=[#6:2]-[#6:3]-[#6:4]-[#6:5]=[#6:6]-[#6:8](-[#8:9]-[#6@:28](-[#6@:30](-[#6@@:32](-[#6@:33]-1\[#8:34])/[#8:31])\[#6:29])\[#6:27](=[#6:26]-[#6@@:25](-[#6:24](-[#6:23]~[#6:22]-[#6:21]-[#6:20]1-[#6:19]-[#6:18](=[#8:17])-[#7:16]-[#6:15](=[#8:14])-[#6:13]-1)=[#8:12])\[#6:11])-[#6:10])=[#8:7]>>[#6:1]1=[#6:2]-[#6:3]-[#6:4]-[#6:5]=[#6:6]-[#6:8](-[#8:9]-[#6@:28](-[#6@:30](-[#6@@:32](-[#6@:33]-1\[#8:34]-[#6])/[#8:31])\[#6:29])\[#6:27](=[#6:26]-[#6@@:25](-[#6:24](-[#6:23]~[#6:22]-[#6:21]-[#6:20]1-[#6:19]-[#6:18](=[#8:17])-[#7:16]-[#6:15](=[#8:14])-[#6:13]-1)=[#8:12])\[#6:11])-[#6:10])=[#8:7]
  evidence: Knock-out studies; doi:10.1021/ja4002635

References: doi:10.1021/ja4002635